4-hydroxy-2-nonenal
Gerbillinae, Comparative Toxicogenomics Database, MeSH C027576

4-hydroxy-2-nonenal results in increased oxidation of protein:
- ATP8A1 (PMID 15033435)
